Reaction: (2S)-liquiritigenin (MNXM1370925) + a reduced flavin (MNXM728238) + O2 (MNXM735438) = an oxidized flavin (MNXM729100) + 2-hydroxyliquiritigenin (MNXM819040) + H2O (WATER)
Not balanced or not checked.
Compounds:
- (2S)-liquiritigenin (MNXM1370925; chebi:28777), C15H12O4, charge 0, SMILES O=C1C[C@@H](C2=CC=C(O)C=C2)OC2=C1C=CC(O)=C2
- a reduced flavin (MNXM728238; chebi:62787), C12H11N4O2*, charge 0, SMILES [*]N1C2=CC(C)=C(C)C=C2NC2=C1NC(=O)NC2=O
- O2 (MNXM735438; chebi:15379), O2, charge 0, SMILES O=O
- an oxidized flavin (MNXM729100; chebi:60531), C12H8N4O2*, charge -1, SMILES [*]N1C2=CC(C)=C(C)C=C2N=C2C(=O)[N-]C(=O)N=C21
- 2-hydroxyliquiritigenin (MNXM819040; chebi:194096), C15H12O5, charge 0, SMILES O=C1CC(O)(C2=CC=C(O)C=C2)OC2=C1C=CC(O)=C2
- H2O (WATER; mnx:WATER), H2O, charge 0, SMILES [H]O[H]

The same reaction in each source database:
- MetaCyc: (2S)-liquiritigenin + a reduced [NADPH-hemoprotein reductase] + dioxygen => 2-hydroxyliquiritigenin + an oxidized [NADPH-hemoprotein reductase] + H2O

Names: flavanone 2-hydroxylase
EC numbers: 1.14.14.162 (flavanone 2-hydroxylase)
Source identifiers: MetaCyc RXN-19660
MetaNetX MNXR164403
